Organism: Borrelia duttonii (strain Ly)

Member: Serine hydroxymethyltransferase, gene glyA (BDU_602), UniProt B5RMF3, EC 2.1.2.1
  (6R)-5,10-methylene-5,6,7,8-tetrahydrofolate + glycine + H2O = (6S)-5,6,7,8-tetrahydrofolate + L-serine [RHEA:15481]
  Cofactors: pyridoxal 5'-phosphate
  Location: Cytoplasm
  Function: Catalyzes the reversible interconversion of serine and glycine with tetrahydrofolate (THF) serving as the one-carbon carrier. This reaction serves as the major source of one-carbon groups required for the biosynthesis of purines, thymidylate, methionine, and other important biomolecules. Also exhibits THF-independent aldolase activity toward beta-hydroxyamino acids, producing glycine and aldehydes, via a retro-aldol mechanism.
  Evidence for the pathway: by sequence model

Pathway: tetrahydrofolate interconversion (one-carbon metabolism) in Borrelia duttonii (strain Ly).
